Category: Copper/topaquinone oxidase
Organism: Homo sapiens
Source: UniProt family, family

Members (3):
- AOC1, AOC2, AOC3